Aniline Compounds
Homo sapiens, Comparative Toxicogenomics Database, MeSH D000814

Aniline Compounds results in increased expression of protein:
- CDKN1A, CDKN1B, ESR2 (PMID 25123791)

Aniline Compounds results in decreased expression of protein:
- AR, KLK3 (PMID 25123791)

Aniline Compounds results in increased activity of protein:
- CASP3 (PMID 25123791)

Aniline Compounds results in decreased activity of protein:
- TERT (PMID 25123791)

Aniline Compounds results in decreased expression of mRNA:
- TERT (PMID 25123791)

Interactions in context:
- CTSG protein results in increased hydrolysis of Aniline Compounds analog (PMID 6566611)
- ELANE protein results in increased hydrolysis of Aniline Compounds analog (PMID 6566611)
- Aniline Compounds binds to and results in decreased activity of ESR1 protein (PMID 25123791)
- Aniline Compounds binds to and results in increased activity of ESR1 protein (PMID 12820998)
- Aniline Compounds binds to and results in increased activity of ESR2 protein (PMID 25123791)
- NAT1 protein results in increased acetylation of Aniline Compounds analog (PMID 15627487)

Effects on cell and tissue processes:
- Aniline Compounds results in increased negative regulation of mitotic cell cycle, in Prostate, Cell Line, Tumor (PMID 25123791)
